Organism: Homo sapiens
Source: DisGeNet, disease

Members (7):
BSCL2, CRH, IGFALS, KISS1, KISS1R, LEPR, LHB

Category: Delayed Puberty